sterol biosynthesis (methylotrophs) (MetaCyc pathway; reactions matched in BKMS-react)

- DELTA14-sterol reductase (EC 1.3.1.70) [Homo sapiens TM7SF2, LBR; Mus musculus Tm7sf2, Lbr; Saccharomyces cerevisiae S288C ERG24; Arabidopsis thaliana FK]: 4,4-dimethyl-5alpha-cholesta-8,24-dien-3beta-ol + NADP+ = 4,4-dimethyl-5alpha-cholesta-8,14,24-trien-3beta-ol + NADPH + H+
   note: This enzyme acts on a range of steroids with a 14(15)-double bond.; natural substrates
   ids: KEGG R05639; MetaCyc RXN66-306; BRENDA BR29447
- DELTA24-sterol reductase (EC 1.3.1.72) [Homo sapiens DHCR24; Mus musculus Dhcr24; Arabidopsis thaliana DIM]: 4,4-dimethyl-5alpha-cholesta-8,24-dien-3beta-ol + NADPH = 4,4-dimethyl-5alpha-cholesta-8-en-3beta-ol + NADP+
   note: natural substrates
   ids: KEGG R07499; MetaCyc RXN-20119; BRENDA BS189403
- 3beta-hydroxysteroid 3-dehydrogenase (EC 1.1.1.270) [Homo sapiens HSD3B1, AKR1C1, HSD17B7, DHRS11; Mus musculus Hsd3b1, Hsd3b4, Hsd3b5, Hsd17b7, Dhrs11; Saccharomyces cerevisiae S288C ERG27]: 4alpha-methylzymosterol + NADP+ = 3-dehydro-4-methylzymosterol + NADPH + H+
   note: natural substrates
   ids: KEGG R07495; MetaCyc RXN66-314; BRENDA BS422645
- sterol 14alpha-demethylase (ferredoxin) (EC 1.14.15.36): Lanosterol + 6 Reduced ferredoxin + 6 H+ + 3 Oxygen <=> 4,4-Dimethyl-5alpha-cholesta-8,14,24-trien-3beta-ol + Formate + 6 Oxidized ferredoxin + 4 H2O
   note: natural substrates, generic, protein
   ids: MetaCyc RXN-20130
- 4beta-methylsterol monooxygenase (EC 1.14.13.246): 14-demethyllanosterol + dioxygen + NADH + H+ = 4beta-carboxy-4alpha-methyl-5alpha-cholesta-8,24-dien-3beta-ol + NAD+ + H2O
   note: natural substrates
   ids: MetaCyc RXN-20115
- 4beta-methylsterol monooxygenase (EC 1.14.13.246): 4,4-dimethyl-5alpha-cholesta-8-en-3beta-ol + dioxygen + NADH + H+ = 4beta-carboxy-4alpha-methyl-5alpha-cholesta-8-en-3beta-ol + NAD+ + H2O
   note: natural substrates
   ids: MetaCyc RXN-20123
- DELTA24-sterol reductase (EC 1.3.1.72) [Homo sapiens DHCR24; Mus musculus Dhcr24; Arabidopsis thaliana DIM]: 4alpha-methyl-5alpha-cholesta-8-en-3-ol + NADP+ = 4alpha-methyl-zymosterol + NADPH + H+
   note: natural substrates
   ids: MetaCyc RXN-20117
- no enzyme assigned: 4alpha-methyl-5alpha-cholesta-8-en-3-ol = 4-methylcholesta-8(14)-en-3-ol
   note: natural substrates
   ids: MetaCyc RXN-20118
- 3beta-hydroxysteroid 3-dehydrogenase (EC 1.1.1.270) [Homo sapiens HSD3B1, AKR1C1, HSD17B7, DHRS11; Mus musculus Hsd3b1, Hsd3b4, Hsd3b5, Hsd17b7, Dhrs11; Saccharomyces cerevisiae S288C ERG27]: 4alpha-methyl-5alpha-cholesta-8-en-3-ol + NADP+ = 4alpha-methyl-5alpha-cholesta-8-en-3-one + NADPH + H+
   note: natural substrates
   ids: MetaCyc RXN66-19
- 3beta-hydroxysteroid-4beta-carboxylate 3-dehydrogenase (decarboxylating) (EC 1.1.1.417): 4beta-carboxy-4alpha-methyl-5alpha-cholesta-8,24-dien-3beta-ol + NADP+ = 3-dehydro-4-methylzymosterol + NADPH + CO2
   note: natural substrates
   ids: MetaCyc RXN-20116
- 3beta-hydroxysteroid-4beta-carboxylate 3-dehydrogenase (decarboxylating) (EC 1.1.1.417): 4beta-carboxy-4alpha-methyl-5alpha-cholesta-8,24-dien-3beta-ol + NAD+ = 3-dehydro-4-methylzymosterol + NADH + CO2
   note: natural substrates
   ids: MetaCyc RXN-20116_WOP
- 3beta-hydroxysteroid-4beta-carboxylate 3-dehydrogenase (decarboxylating) (EC 1.1.1.417): 4beta-carboxy-4alpha-methyl-5alpha-cholesta-8-en-3beta-ol + NADP+ = 4alpha-methyl-5alpha-cholesta-8-en-3-one + NADPH + CO2
   note: natural substrates
   ids: MetaCyc RXN-20125
- 3beta-hydroxysteroid-4beta-carboxylate 3-dehydrogenase (decarboxylating) (EC 1.1.1.417): 4beta-carboxy-4alpha-methyl-5alpha-cholesta-8-en-3beta-ol + NAD+ = 4alpha-methyl-5alpha-cholesta-8-en-3-one + NADH + CO2
   note: natural substrates
   ids: MetaCyc RXN-20125_WOP
Gene names in square brackets are Swiss-Prot proteins with that EC number.